CYP4F9P (Homo sapiens): relations recorded in Comparative Toxicogenomics Database

CYP4F9P is affected by sodium arsenite [PMID 29301061].